Equation: A + NH4(+) + H2O = hydroxylamine + AH2 + H(+)
Left side:
- A [hydrogen acceptor]: CHEBI:13193; formula R, charge 0; SMILES *
- NH4(+) [ammonium]: CHEBI:28938; formula H4N, charge 1; SMILES [NH4+]
- H2O [water]: CHEBI:15377; formula H2O, charge 0; SMILES O
Right side:
- hydroxylamine: CHEBI:15429; formula H3NO, charge 0; SMILES NO
- AH2 [hydrogen donor]: CHEBI:17499; formula H2R, charge 0; SMILES [H]*[H]
- H(+) [hydron]: CHEBI:15378; formula H, charge 1; SMILES [H+]
Reaction SMILES (left to right): *.[H][N+]([H])([H])[H].[H]O[H]>>NO.[H]*[H].[H+]
Status: approved, chemically balanced.

Enzymes curated in Swiss-Prot (158 proteins, 157 organisms):
- Escherichia coli (strain K12): hcp (P75825; experimental; PMID:12374823)
- Rhodobacter capsulatus (Rhodopseudomonas capsulata): hcp (Q6WRT6; experimental; PMID:15322098)
- Acetivibrio thermocellus (strain ATCC 27405 / DSM 1237 / JCM 9322 / NBRC 103400 / NCIMB 10682 / NRRL B-4536 / VPI 7372) (Clostridium thermocellum): hcp (A3DBE8; by sequence model)
- Acidiphilium cryptum (strain JF-5): hcp (A5FZG9; by sequence model)
- Acidithiobacillus ferridurans: hcp (P96095; by sequence model)
- Acidithiobacillus ferrooxidans (strain ATCC 53993 / BNL-5-31) (Leptospirillum ferrooxidans (ATCC 53993)): hcp (B5ERR7; by sequence model)
- Actinobacillus pleuropneumoniae serotype 3 (strain JL03): hcp (B0BRE1; by sequence model)
- Actinobacillus pleuropneumoniae serotype 5b (strain L20): hcp (A3N2J4; by sequence model)
- Actinobacillus pleuropneumoniae serotype 7 (strain AP76): hcp (B3GYM9; by sequence model)
- Actinobacillus succinogenes (strain ATCC 55618 / DSM 22257 / CCUG 43843 / 130Z): hcp (A6VL83; by sequence model)
- Aeromonas hydrophila subsp. hydrophila (strain ATCC 7966 / DSM 30187 / BCRC 13018 / CCUG 14551 / JCM 1027 / KCTC 2358 / NCIMB 9240 / NCTC 8049): hcp (A0KHA2; by sequence model)
- Aeromonas salmonicida (strain A449): hcp (A4SQN8; by sequence model)
- Aliivibrio fischeri (strain ATCC 700601 / ES114) (Vibrio fischeri): hcp (Q5DZ63; by sequence model)
- Aliivibrio fischeri (strain MJ11) (Vibrio fischeri): hcp (B5EV28; by sequence model)
- Bacteroides fragilis (strain ATCC 25285 / DSM 2151 / CCUG 4856 / JCM 11019 / LMG 10263 / NCTC 9343 / Onslow / VPI 2553 / EN-2): hcp (Q5LDB2; by sequence model)
- Bacteroides fragilis (strain YCH46): hcp (Q64UD5; by sequence model)
- Bacteroides thetaiotaomicron (strain ATCC 29148 / DSM 2079 / JCM 5827 / CCUG 10774 / NCTC 10582 / VPI-5482 / E50): hcp (Q8A9X8; by sequence model)
- Burkholderia ambifaria (strain ATCC BAA-244 / DSM 16087 / CCUG 44356 / LMG 19182 / AMMD) (Burkholderia cepacia (strain AMMD)): hcp (Q0B880; by sequence model)
- Burkholderia ambifaria (strain MC40-6): hcp (B1YXE9; by sequence model)
- Burkholderia lata (strain ATCC 17760 / DSM 23089 / LMG 22485 / NCIMB 9086 / R18194 / 383): hcp (Q397X6; by sequence model)
- Burkholderia vietnamiensis (strain G4 / LMG 22486) (Burkholderia cepacia (strain R1808)): hcp (A4JPG9; by sequence model)
- Caldanaerobacter subterraneus subsp. tengcongensis (strain DSM 15242 / JCM 11007 / NBRC 100824 / MB4) (Thermoanaerobacter tengcongensis): hcp (Q8R6M9; by sequence model)
- Chlorobaculum tepidum (strain ATCC 49652 / DSM 12025 / NBRC 103806 / TLS) (Chlorobium tepidum): hcp (Q8KBT4; by sequence model)
- Chloroherpeton thalassium (strain ATCC 35110 / GB-78): hcp (B3QXZ3; by sequence model)
- Clostridium acetobutylicum (strain ATCC 824 / DSM 792 / JCM 1419 / IAM 19013 / LMG 5710 / NBRC 13948 / NRRL B-527 / VKM B-1787 / 2291 / W): hcp2 (Q97DP4; by sequence model); hcp1 (Q97FI7; by sequence model)
- Clostridium botulinum (strain 657 / Type Ba4): hcp (C3L261; by sequence model)
- Clostridium botulinum (strain ATCC 19397 / Type A): hcp (A7FX38; by sequence model)
- Clostridium botulinum (strain Kyoto / Type A2): hcp (C1FUX4; by sequence model)
- Clostridium botulinum (strain Langeland / NCTC 10281 / Type F): hcp (A7GH10; by sequence model)
- Clostridium botulinum (strain Loch Maree / Type A3): hcp (B1KYK8; by sequence model)
- Clostridium botulinum (strain Okra / Type B1): hcp (B1IKK5; by sequence model)
- Clostridium novyi (strain NT): hcp (A0Q355; by sequence model)
- Clostridium perfringens (strain 13 / Type A): hcp (Q8XHA1; by sequence model)
- Clostridium tetani (strain Massachusetts / E88): hcp (Q898N5; by sequence model)
- Crocosphaera subtropica (strain ATCC 51142 / BH68) (Cyanothece sp. (strain ATCC 51142)): hcp (B1WRV9; by sequence model)
- Desulfitobacterium hafniense (strain DSM 10664 / DCB-2): hcp (B8FWP2; by sequence model)
- Desulfitobacterium hafniense (strain Y51): hcp (Q24S27; by sequence model)
- Desulfosudis oleivorans (strain DSM 6200 / JCM 39069 / Hxd3) (Desulfococcus oleovorans): hcp (A8ZYF3; by sequence model)
- Desulfovibrio desulfuricans (strain ATCC 27774 / DSM 6949 / MB): hcp (Q01770; by sequence model)
- Edwardsiella ictaluri (strain 93-146): hcp (C5BEA9; by sequence model)
- Enterobacter sp. (strain 638): hcp (A4W8P1; by sequence model)
- Escherichia coli (strain 55989 / EAEC): hcp (B7LD66; by sequence model)
- Escherichia coli (strain ATCC 8739 / DSM 1576 / NBRC 3972 / NCIMB 8545 / WDCM 00012 / Crooks): hcp (B1IWP9; by sequence model)
- Escherichia coli (strain K12 / DH10B): hcp (B1X814; by sequence model)
- Escherichia coli (strain K12 / MC4100 / BW2952): hcp (C4ZY45; by sequence model)
- Escherichia coli (strain SE11): hcp (B6I8U4; by sequence model)
- Escherichia coli (strain SMS-3-5 / SECEC): hcp (B1LN27; by sequence model)
- Escherichia coli (strain UTI89 / UPEC): hcp (Q1RE52; by sequence model)
- Escherichia coli O127:H6 (strain E2348/69 / EPEC): hcp (B7UMW5; by sequence model)
- Escherichia coli O139:H28 (strain E24377A / ETEC): hcp (A7ZJU2; by sequence model)
- Escherichia coli O157:H7: hcp (Q8X6L0; by sequence model)
- Escherichia coli O157:H7 (strain EC4115 / EHEC): hcp (B5YSG9; by sequence model)
- Escherichia coli O17:K52:H18 (strain UMN026 / ExPEC): hcp (B7NAM4; by sequence model)
- Escherichia coli O1:K1 / APEC: hcp (A1A9B1; by sequence model)
- Escherichia coli O45:K1 (strain S88 / ExPEC): hcp (B7MHH8; by sequence model)
- Escherichia coli O6:H1 (strain CFT073 / ATCC 700928 / UPEC): hcp (Q8FJE0; by sequence model)
- Escherichia coli O6:K15:H31 (strain 536 / UPEC): hcp (Q0TJH6; by sequence model)
- Escherichia coli O7:K1 (strain IAI39 / ExPEC): hcp (B7NPH0; by sequence model)
- Escherichia coli O8 (strain IAI1): hcp (B7M801; by sequence model)
- Escherichia coli O81 (strain ED1a): hcp (B7MQX7; by sequence model)
- Escherichia coli O9:H4 (strain HS): hcp (A7ZYH7; by sequence model)
- Escherichia fergusonii (strain ATCC 35469 / DSM 13698 / CCUG 18766 / IAM 14443 / JCM 21226 / LMG 7866 / NBRC 102419 / NCTC 12128 / CDC 0568-73): hcp (B7LN38; by sequence model)
- Fusobacterium nucleatum subsp. nucleatum (strain ATCC 25586 / DSM 15643 / BCRC 10681 / CIP 101130 / JCM 8532 / KCTC 2640 / LMG 13131 / VPI 4355): hcp (Q8RFL1; by sequence model)
- Geobacter metallireducens (strain ATCC 53774 / DSM 7210 / GS-15): hcp (Q39RS2; by sequence model)
- Geobacter sulfurreducens (strain ATCC 51573 / DSM 12127 / PCA): hcp (Q74FD5; by sequence model)
- Gloeothece citriformis (strain PCC 7424) (Cyanothece sp. (strain PCC 7424)): hcp (B7KLG3; by sequence model)
- Halothermothrix orenii (strain H 168 / OCM 544 / DSM 9562): hcp (B8CZ59; by sequence model)
- Klebsiella variicola (strain 342) (Klebsiella pneumoniae): hcp (B5XYB9; by sequence model)
- Kosmotoga olearia (strain ATCC BAA-1733 / DSM 21960 / TBF 19.5.1): hcp (C5CIJ2; by sequence model)
- Lawsonia intracellularis (strain PHE/MN1-00): hcp (Q1MPA7; by sequence model)
- Mannheimia succiniciproducens (strain KCTC 0769BP / MBEL55E): hcp (Q65VW2; by sequence model)
- Maridesulfovibrio salexigens (strain ATCC 14822 / DSM 2638 / NCIMB 8403 / VKM B-1763) (Desulfovibrio salexigens): hcp (C6C030; by sequence model)
- Methanocaldococcus jannaschii (strain ATCC 43067 / DSM 2661 / JAL-1 / JCM 10045 / NBRC 100440) (Methanococcus jannaschii): hcp (Q58175; by sequence model)
- Methanocella arvoryzae (strain DSM 22066 / NBRC 105507 / MRE50): hcp (Q0W3X3; by sequence model)
- Methanococcus vannielii (strain ATCC 35089 / DSM 1224 / JCM 13029 / OCM 148 / SB): hcp (A6USL5; by sequence model)
- Methanosarcina mazei (strain ATCC BAA-159 / DSM 3647 / Goe1 / Go1 / JCM 11833 / OCM 88) (Methanosarcina frisia): hcp (Q8PS69; by sequence model)
- Methanothermobacter thermautotrophicus (strain ATCC 29096 / DSM 1053 / JCM 10044 / NBRC 100330 / Delta H) (Methanobacterium thermoautotrophicum): hcp (O27502; by sequence model)
- Microcystis aeruginosa (strain NIES-843 / IAM M-2473): hcp (B0JIR2; by sequence model)
- Moorella thermoacetica (strain ATCC 39073 / JCM 9320): hcp (Q2RM63; by sequence model)
- Natranaerobius thermophilus (strain ATCC BAA-1301 / DSM 18059 / JW/NM-WN-LF): hcp (B2A0K0; by sequence model)
- Nitratidesulfovibrio vulgaris (strain ATCC 29579 / DSM 644 / CCUG 34227 / NCIMB 8303 / VKM B-1760 / Hildenborough) (Desulfovibrio vulgaris): hcp (P31101; by sequence model)
- Parabacteroides distasonis (strain ATCC 8503 / DSM 20701 / CIP 104284 / JCM 5825 / NCTC 11152): hcp (A6LCQ4; by sequence model)
- Paracoccus denitrificans (strain Pd 1222): nirS (Q51700)
- Paracoccus pantotrophus (Thiosphaera pantotropha): nirS (P72181)
- Pectobacterium atrosepticum (strain SCRI 1043 / ATCC BAA-672) (Erwinia carotovora subsp. atroseptica): hcp (Q6D3T2; by sequence model)
- Pectobacterium carotovorum subsp. carotovorum (strain PC1): hcp (C6DF39; by sequence model)
- Petrotoga mobilis (strain DSM 10674 / SJ95): hcp (A9BHK9; by sequence model)
- Photobacterium phosphoreum: hcp (Q8G969; by sequence model)
- Photobacterium profundum (strain SS9): hcp (Q6LG35; by sequence model)
- Porphyromonas gingivalis (strain ATCC 33277 / DSM 20709 / CIP 103683 / JCM 12257 / NCTC 11834 / 2561): hcp (B2RJM1; by sequence model)
- Porphyromonas gingivalis (strain ATCC BAA-308 / W83): hcp (Q7MVY0; by sequence model)
- Proteus mirabilis (strain HI4320): hcp (B4F1C2; by sequence model)
- Pseudomonas aeruginosa (strain ATCC 15692 / DSM 22644 / CIP 104116 / JCM 14847 / LMG 12228 / 1C / PRS 101 / PAO1): nirS (P24474)
- Rhodospirillum rubrum (strain ATCC 11170 / ATH 1.1.1 / DSM 467 / LMG 4362 / NCIMB 8255 / S1): hcp (Q2RQN9; by sequence model)
- Rippkaea orientalis (strain PCC 8801 / RF-1) (Cyanothece sp. (strain PCC 8801)): hcp (B7JYM8; by sequence model)
- Salmonella agona (strain SL483): hcp (B5F118; by sequence model)
- Salmonella choleraesuis (strain SC-B67): hcp (Q57R63; by sequence model)
- Salmonella dublin (strain CT_02021853): hcp (B5FQ13; by sequence model)
- Salmonella enteritidis PT4 (strain P125109): hcp (B5QYM1; by sequence model)
- Salmonella gallinarum (strain 287/91 / NCTC 13346): hcp (B5R885; by sequence model)
- Salmonella heidelberg (strain SL476): hcp (B4TCZ8; by sequence model)
- Salmonella newport (strain SL254): hcp (B4T0F9; by sequence model)
- Salmonella paratyphi A (strain AKU_12601): hcp (B5BBT7; by sequence model)
- Salmonella paratyphi A (strain ATCC 9150 / SARB42): hcp (Q5PGK4; by sequence model)
- Salmonella paratyphi B (strain ATCC BAA-1250 / SPB7): hcp (A9N804; by sequence model)
- Salmonella paratyphi C (strain RKS4594): hcp (C0PXQ7; by sequence model)
- Salmonella schwarzengrund (strain CVM19633): hcp (B4TRQ3; by sequence model)
- Salmonella typhi: hcp (Q8Z829; by sequence model)
- Salmonella typhimurium (strain LT2 / SGSC1412 / ATCC 700720): hcp (Q8ZQE8; by sequence model)
- Shewanella amazonensis (strain ATCC BAA-1098 / SB2B): hcp (A1S3Z6; by sequence model)
- Shewanella baltica (strain OS155 / ATCC BAA-1091): hcp (A3D1X1; by sequence model)
- Shewanella baltica (strain OS185): hcp (A6WKS2; by sequence model)
- Shewanella baltica (strain OS195): hcp (A9L5Q1; by sequence model)
- Shewanella baltica (strain OS223): hcp (B8EBN7; by sequence model)
- Shewanella frigidimarina (strain NCIMB 400): hcp (Q07X28; by sequence model)
- Shewanella loihica (strain ATCC BAA-1088 / PV-4): hcp (A3QBU2; by sequence model)
- Shewanella oneidensis (strain ATCC 700550 / JCM 31522 / CIP 106686 / LMG 19005 / NCIMB 14063 / MR-1): hcp (Q8EH67; by sequence model)
- Shewanella pealeana (strain ATCC 700345 / ANG-SQ1): hcp (A8H1E5; by sequence model)
- Shewanella putrefaciens (strain CN-32 / ATCC BAA-453): hcp (A4Y4L9; by sequence model)
- Shewanella sediminis (strain HAW-EB3): hcp (A8FSF3; by sequence model)
- Shewanella sp. (strain ANA-3): hcp (A0KZL7; by sequence model)
- Shewanella sp. (strain MR-4): hcp (Q0HGB4; by sequence model)
- Shewanella sp. (strain MR-7): hcp (Q0HSK7; by sequence model)
- Shewanella sp. (strain W3-18-1): hcp (A1RMB2; by sequence model)
- Shewanella woodyi (strain ATCC 51908 / MS32): hcp (B1KI74; by sequence model)
- Shigella boydii serotype 18 (strain CDC 3083-94 / BS512): hcp (B2TUK6; by sequence model)
- Shigella boydii serotype 4 (strain Sb227): hcp (Q323M9; by sequence model)
- Shigella dysenteriae serotype 1 (strain Sd197): hcp (Q32DZ1; by sequence model)
- Shigella flexneri: hcp (Q83S05; by sequence model)
- Shigella flexneri serotype 5b (strain 8401): hcp (Q0T8K8; by sequence model)
- Shigella sonnei (strain Ss046): hcp (Q3Z3R0; by sequence model)
- Solidesulfovibrio magneticus (strain ATCC 700980 / DSM 13731 / RS-1) (Desulfovibrio magneticus): hcp (C4XL87; by sequence model)
- Stutzerimonas stutzeri (Pseudomonas stutzeri): nirS (P24040)
- Syntrophobacter fumaroxidans (strain DSM 10017 / MPOB): hcp (A0LNW5; by sequence model)
- Thermoanaerobacter pseudethanolicus (strain ATCC 33223 / 39E) (Clostridium thermohydrosulfuricum): hcp (B0KD48; by sequence model)
- Thermoanaerobacter sp. (strain X514): hcp (B0K5Y2; by sequence model)
- Thermodesulfovibrio yellowstonii (strain ATCC 51303 / DSM 11347 / YP87): hcp (B5YHX5; by sequence model)
- Thermosipho melanesiensis (strain DSM 12029 / CIP 104789 / BI429): hcp (A6LL16; by sequence model)
- Thermotoga maritima (strain ATCC 43589 / DSM 3109 / JCM 10099 / NBRC 100826 / MSB8): hcp (Q9X0Q4; by sequence model)
- Thermotoga petrophila (strain ATCC BAA-488 / DSM 13995 / JCM 10881 / RKU-1): hcp (A5IN10; by sequence model)
- Tolumonas auensis (strain DSM 9187 / NBRC 110442 / TA 4): hcp (C4LA04; by sequence model)
- Trichormus variabilis (strain ATCC 29413 / PCC 7937) (Anabaena variabilis): hcp (Q3M890; by sequence model)
- Vibrio atlanticus (strain LGP32) (Vibrio splendidus (strain Mel32)): hcp (B7VQW0; by sequence model)
- Vibrio parahaemolyticus serotype O3:K6 (strain RIMD 2210633): hcp (Q87QG0; by sequence model)
- Vibrio vulnificus (strain CMCP6): hcp (Q8D8V3; by sequence model)
- Vibrio vulnificus (strain YJ016): hcp (Q7MLM1; by sequence model)
- Yersinia enterocolitica serotype O:8 / biotype 1B (strain NCTC 13174 / 8081): hcp (A1JMA4; by sequence model)
- Yersinia pestis: hcp (Q8ZGE1; by sequence model)
- Yersinia pestis (strain Pestoides F): hcp (A4TN50; by sequence model)
- Yersinia pestis bv. Antiqua (strain Angola): hcp (A9R4X7; by sequence model)
- Yersinia pestis bv. Antiqua (strain Antiqua): hcp (Q1CAA5; by sequence model)
- Yersinia pestis bv. Antiqua (strain Nepal516): hcp (Q1CGD1; by sequence model)
- Yersinia pseudotuberculosis serotype I (strain IP32953): hcp (Q66CL7; by sequence model)
- Yersinia pseudotuberculosis serotype IB (strain PB1/+): hcp (B2K9Z2; by sequence model)
- Yersinia pseudotuberculosis serotype O:1b (strain IP 31758): hcp (A7FK04; by sequence model)
- Yersinia pseudotuberculosis serotype O:3 (strain YPIII): hcp (B1JRH0; by sequence model)
- Zymomonas mobilis subsp. mobilis (strain ATCC 31821 / ZM4 / CP4): hcp (Q5NRB3; by sequence model)

Literature: PMID:11709555, PMID:13782715, PMID:15322098, PMID:12374823

Enzyme classification: EC 1.7.99.1, hydroxylamine reductase
Gene Ontology function: GO:0050418 hydroxylamine reductase activity
Cross-references: EcoCyc HYDROXYLAMINE-REDUCTASE-RXN; MetaCyc HYDROXYLAMINE-REDUCTASE-RXN; KEGG R00284
Rhea entry RHEA:22052.
